OptFlux repository model iYali4: Exchange and demand reactions
Organism: Yarrowia lipolytica CLIB122
3 reactions.

Boundary reactions, extracellular, leaves the system: isocitrate_C6H8O7; erythritol; D-mannitol.